Relations of Homo sapiens ADH5 in Comparative Toxicogenomics Database, through Pathway Commons
Pathway Commons computed the links between genes from records about chemicals. Many just mean that two genes share a chemical or a treatment in the cited papers.

ADH5 controls consumption of 12-hydroxylauric acid [PMID 19428350]; 8-hydroxyoctanoic acid [PMID 19428350]; S-(hydroxymethyl)glutathione [PMID 3278908, 3365377, 23220590]; S-nitrosoglutathione [PMID 19038239, 19428350]; ethanol [PMID 11762128, 12592711, 19038239]; formaldehyde [PMID 4436331, 8460164, 9806434, 11128434, 11762128, 12592711 and 3 more]; octan-1-ol [PMID 19822198]; octanol [PMID 19038239].
ADH5 has its expression controlled by FGF2 [PMID 37664457].
ADH5 has its state changed by ABCC1 [PMID 12018890, 23052202, 26598702]; AQP9 [PMID 15336539, 16968895, 19100828, 23563754, 25953102, 26598702]; CSF3 [PMID 22940758, 26598702]; CYP4V2 [PMID 12196016, 12604204, 28729181]; SLC2A1 [PMID 17064664, 26598702].
ADH5 is affected by 12-hydroxylauric acid; 3,3',5,5'-tetrabromobisphenol A [PMID 31675489]; 4,4'-sulfonyldiphenol [PMID 34186270]; 8'-apo-beta,psi-caroten-8'-al [PMID 17034753]; Arsenic Trioxide [PMID 26598702]; Bisphenol B [PMID 34186270]; Cuprizon [PMID 34122009]; Gold [PMID 25523186]; N(alpha)-methyl-L-tryptophan [PMID 31054353]; S-methylglutathione [PMID 19428350]; S-nitrosoglutathione [PMID 19038239]; alcohol [PMID 24300283]; all-trans-retinoic acid [PMID 23724009, 33167477]; aristolochic acid A [PMID 33212167]; atrazine [PMID 22378314]; benzo[a]pyrene [PMID 20064835]; beta-carotene [PMID 17034753]; bisphenol A [PMID 30903817, 34186270, 37567409]; bisphenol F [PMID 34186270]; cadmium atom [PMID 23369406]; cimetidine [PMID 23220590]; clozapine [PMID 34122009]; copper(II) sulfate [PMID 19549813]; cyclosporin A [PMID 25562108]; decabromodiphenyl ether [PMID 31675489].
ADH5 is affected by decanoic acid [PMID 19428350]; dicrotophos [PMID 28302478]; dodecanedioic acid [PMID 19428350]; dodecanoic acid [PMID 19428350]; glutathione [PMID 19428350]; glycidyl methacrylate [PMID 36641056]; hydrogen peroxide [PMID 20044591]; ivermectin [PMID 32959892]; methylparaben [PMID 31745603]; nonanoic acid [PMID 19428350]; octanoic acid [PMID 19428350]; paracetamol [PMID 21420995, 25704631, 29067470]; pentachlorophenol [PMID 19822198]; picoxystrobin [PMID 33512557]; polycyclic arene [PMID 22579512]; potassium chromate [PMID 22714537]; quercetin [PMID 21632981]; rotenone [PMID 33512557]; sebacic acid [PMID 19428350]; undecanoic acid [PMID 19428350]; urethane [PMID 28818685].